Text mining of the figure suggests these Homo sapiens genes: ZEB2, ZEB1, STAT3

Caption: TGF-β signaling promotes metastasis by altering the expression of a variety of downstream genes, including many protein-coding mRNAs, miRNAs, and in the current study, a long non-coding RNA lncRNA-ATB. TGF-β signaling induces lncRNA-ATB, which reinforces the pro-metastatic TGF-β response via two distinct mechanisms. LncRNA-ATB competitively binds to miR-200s and sequesters them away from their mRNA targets ZEB1 and ZEB2, which encode two key EMT promoting transcription factors that repress the expression of E-cadherin and the miR-200s themselves, thus promoting EMT. LncRNA-ATB also binds to and stabilizes IL-11 mRNA, thereby increasing autocrine IL-11-STAT3 signaling to enhance the survival and metastatic colonization of disseminated tumor cells in the lung and liver. While ZEB1/2 and IL-11 are known to be activated by Smad-dependent pathways downstream of TGF-β receptor activation, lncRNA-ATB is activated by a Smad-independent non-canonical pathway that remains to be identified.
Paper: A New Lnc in Metastasis: Long Non-Coding RNA Mediates the Pro-metastatic Functions of TGF-β. Wenyang Li, et al. Cancer Cell. 2014 May 12;25(5):557-559. PMC4091806, F1
Pathway figure: A New Lnc in Metastasis: Long Non-Coding RNA Mediates the Pro-metastatic Functions of TGFB
